Cep120 (MGI:MGI:2147298)
GO-CAM causal activity model. Organism: Mus musculus.

Annotated activities:
- Cep120 acts causally upstream of or within astral microtubule organization [PMID 17920017]
- Cep120 acts causally upstream of or within neurogenesis [PMID 17875675]
- Cep120 acts causally upstream of or within regulation of protein localization [PMID 17920017]
- Cep120 acts causally upstream of or within regulation of microtubule-based process [PMID 17920017]
- Cep120 acts causally upstream of or within cerebral cortex development [PMID 17920017]
- Cep120 acts causally upstream of or within cell population proliferation (acts on population of neural stem cell) [PMID 17920017]
- Cep120 acts causally upstream of or within microtubule cytoskeleton organization [PMID 17920017]
- Cep120 acts causally upstream of or within interkinetic nuclear migration [PMID 17920017]
- Cep120 has protein binding; input Cep162 [PMID 17920017]
- Cep120 has protein binding; input Tacc1 [PMID 17920017]
- Cep120 has protein binding; input Tacc2 [PMID 17920017]
- Cep120 has protein binding; input Tacc3 [PMID 17920017]
- Cep120 has protein binding; input Pde4dip [PMID 17920017]
- Cep120 has protein binding; input Nin [PMID 17920017]
- Cep120 has protein binding; input Cep164 [PMID 17920017]
- Cep120 has protein binding; input Cep290 [PMID 17920017]
Other statements:
- Cep120 (located in centrosome) [PMID 17920017]